NME7 (Homo sapiens): relations recorded in Comparative Toxicogenomics Database
Gene-to-gene relations here were derived automatically, often by joining two papers through a shared chemical. They need not mean that one gene acts on the other.

NME7 has its expression controlled by EGF [PMID 24758408].
NME7 is affected by (-)-epigallocatechin 3-gallate [PMID 22079256]; 17beta-estradiol [PMID 24758408]; 2-methylcholine [PMID 21179406]; Lactic Acid [PMID 30851411]; aflatoxin B1 [PMID 20106945, 22100608, 27153756, 30157460]; aristolochic acid A [PMID 33212167]; atrazine [PMID 22378314]; benzo[a]pyrene [PMID 19770486, 20064835, 20106945, 21632981, 22316170, 26238291]; benzo[a]pyrene diol epoxide I [PMID 26238291]; bisphenol A [PMID 28505145, 31601247]; cisplatin [PMID 21858171, 27392435]; copper(II) sulfate [PMID 19549813]; cyclosporin A [PMID 20106945]; dicrotophos [PMID 28302478]; formaldehyde [PMID 23649840]; paracetamol [PMID 21420995, 33387578]; piroxicam [PMID 21858171]; potassium chromate [PMID 22079256]; quercetin [PMID 21632981]; silicon dioxide [PMID 25351596]; sunitinib [PMID 31533062]; valproic acid [PMID 23179753, 25064622, 25716160, 25979313, 27188386, 29154799]; vorinostat [PMID 27188386].